Ortholog: magnesium chelatase family protein
KEGG ortholog K07391
Symbol: comM

[Functional classification]
  KEGG Orthology (KO) > Not Included in Pathway or Brite > Unclassified: genetic information processing > Protein processing

[Genes in model organisms]
  Escherichia coli K-12 MG1655: yifB
  Mycobacterium tuberculosis H37Rv: Rv2897c
  Pseudomonas aeruginosa PAO1: PA5290
  Synechocystis sp. PCC 6803: slr0904

[Cross-references]
  COG: COG0606
